4-amino-4-deoxy-alpha-L-arabinose undecaprenyl phosphate biosynthesis in Serratia proteamaculans (strain 568)

Class: Glycolipid biosynthesis

Sub-pathway: 4-amino-4-deoxy-alpha-L-arabinose undecaprenyl phosphate from UDP-4-deoxy-4-formamido-beta-L-arabinose and undecaprenyl phosphate
Step 1 of 2: Undecaprenyl-phosphate 4-deoxy-4-formamido-L-arabinose transferase, gene arnC (Spro_2155), UniProt A8GDR6, EC 2.4.2.53
  UDP-4-deoxy-4-formamido-beta-L-arabinose + di-trans,octa-cis-undecaprenyl phosphate = 4-deoxy-4-formamido-alpha-L-arabinopyranosyl di-trans,octa-cis-undecaprenyl phosphate + UDP [RHEA:27722]
  Location: Cell inner membrane; Multi-pass membrane protein
  Evidence for the pathway: by sequence model
Step 2 of 2: Probable 4-deoxy-4-formamido-L-arabinose-phosphoundecaprenol deformylase ArnD, gene arnD (Spro_2157), UniProt A8GDR8, EC 3.5.1.n3
  4-deoxy-4-formamido-alpha-L-arabinopyranosyl di-trans,octa-cis-undecaprenyl phosphate + H2O = 4-amino-4-deoxy-alpha-L-arabinopyranosyl di-trans,octa-cis-undecaprenyl phosphate + formate [RHEA:27734]
  Evidence for the pathway: by sequence model
